EC 1.2.3.4: oxalate oxidase

Reaction catalysed:
- oxalate + O2 + 2 H(+) = H2O2 + 2 CO2
Class: Oxidoreductases (EC 1.-.-.-) > Acting on the aldehyde or oxo group of donors (EC 1.2.-.-) > With oxygen as acceptor (EC 1.2.3.-)
Rhea reactions: oxalate + O2 + 2 H(+) = H2O2 + 2 CO2 (RHEA:21880)

Swiss-Prot proteins (4 in 2 organisms):
- Hordeum vulgare (Barley): P45850, P45851
- Triticum aestivum (Wheat): P15290, P26759
